Organism: Homo sapiens
Source: CORUM
Cell line: 293T cells
Purification: coimmunoprecipitation
Reference: PMID 11546873

Subunits (4):
- ALYREF (Aly/REF export factor): THO complex subunit 4
- NXF1 (nuclear RNA export factor 1): Nuclear RNA export factor 1
- RBM8A (RNA binding motif protein 8A): RNA-binding protein 8A
- UPF3B (UPF3B regulator of nonsense mediated mRNA decay): Regulator of nonsense transcripts 3B

Complex: ALYREF-NXF1-RBM8A-UPF3B complex
Experiments suggest that hUpf3 is a bona fide component of the nuclear mRNP complex that is produced by splicing, and that hUpf3 binds specifically upstream of exon-exon junctions. Moreover, hUpf3 interacts with Y14 via protein-protein interaction and thus participates with Y14 in the formation of the complex that assembles approx. 20 nt relative to exon-exon junctions. This splicing-dependent exon-exon junction complex appears to be multifunctional.
Synonyms: ALYREF-TAP-Y14-UPF3B complex
Functions: nuclear-transcribed mRNA catabolic process, nonsense-mediated decay; nucleoplasm; nuclear export
